BCL2L1 (Homo sapiens): relations recorded in PhosphoSitePlus

BCL2L1 has its phosphorylation controlled by CDK1 [PMID 12633850, 17369848, 18794113, 18974096, 19574224, 20363734 and 10 more]; GSK3A [PMID 12633850, 17369848, 18794113, 18974096, 19574224, 20363734 and 10 more]; GSK3B [PMID 12633850, 17369848, 18794113, 18974096, 19574224, 20363734 and 10 more]; MAPK14 [PMID 12633850, 17369848, 18794113, 18974096, 19574224, 20363734 and 10 more]; MAPK8 [PMID 10617621, 12633850, 17369848, 18794113, 18974096, 19574224 and 12 more]; MAPK9 [PMID 10617621, 12633850, 17369848, 18794113, 18974096, 19574224 and 12 more]; MAPKAPK2 [PMID 12633850, 17369848, 18794113, 18974096, 19574224, 20363734 and 10 more]; PINK1 [PMID 12633850, 17369848, 18794113, 18974096, 19574224, 20363734 and 10 more]; PLK1 [PMID 12633850, 17369848, 18794113, 18974096, 19574224, 20363734 and 10 more]; PLK3 [PMID 21840391, 27398719, 28486788].
BCL2L1 has its state changed by MAPK8 [PMID 10617621, 12633850, 17369848, 18281123, 18794113, 18974096 and 13 more].